MNXR96447: 3',5'-cyclic adenylate-2'-phosphate 2'-phosphatase

Reaction: 3',5'-cyclic adenosine monophosphate-2'-phosphate (MNXM147759) + H2O (WATER) = 3',5'-cyclic AMP (MNXM243) + phosphate (MNXM9)
Not balanced or not checked.
Compounds:
- 3',5'-cyclic adenosine monophosphate-2'-phosphate (MNXM147759; biggM:campp)
- H2O (WATER; mnx:WATER), H2O, charge 0, SMILES [H]O[H]
- 3',5'-cyclic AMP (MNXM243; chebi:58165), C10H11N5O6P, charge -1, SMILES NC1=C2N=CN([C@@H]3O[C@@H]4COP(=O)([O-])O[C@H]4[C@H]3O)C2=NC=N1
- phosphate (MNXM9; chebi:43474), HO4P, charge -2, SMILES [H]OP(=O)([O-])[O-]

The same reaction in each source database:
- BiGG CAMPP (3',5'-cyclic adenylate-2'-phosphate 2'-phosphatase): CAMP C10H11N5O6P + H+ + Phosphate = H2O H2O + 3',5'-cyclic adenosine monophosphate-2'-phosphate
